Relations of Homo sapiens PAPOLG in Comparative Toxicogenomics Database, through Pathway Commons
Gene-to-gene relations here were derived automatically, often by joining two papers through a shared chemical. They need not mean that one gene acts on the other.

PAPOLG has its expression controlled by INS [PMID 28628672]; NOG [PMID 27188386].
PAPOLG has its state changed by AQP7 [PMID 11972053, 32406909]; AQP9 [PMID 11972053, 19341753, 32406909]; AS3MT [PMID 28537708, 32406909]; CTSL [PMID 23968587, 32406909]; GSTO1 [PMID 16930657, 32406909]; PNP [PMID 12928150, 19248796, 32406909]; SLCO1B1 [PMID 16479312, 32406909].
PAPOLG is affected by (-)-epigallocatechin 3-gallate [PMID 35701726]; 3-isobutyl-1-methyl-7H-xanthine [PMID 28628672]; FR900359 [PMID 37730182]; arsenite(3-) [PMID 32406909]; benzo[a]pyrene [PMID 27901495]; bisphenol A [PMID 28628672]; bisphenol F [PMID 28628672]; caffeine [PMID 35688186]; dexamethasone [PMID 28628672]; diazinon [PMID 22964155]; disodium selenite [PMID 18175754]; dorsomorphin [PMID 27188386]; doxorubicin [PMID 29803840]; formaldehyde [PMID 20655997]; indometacin [PMID 28628672]; ketoconazole [PMID 36621641]; leflunomide [PMID 28988120]; methyl methanesulfonate [PMID 23649840]; phenobarbital [PMID 19159669]; phenylmercury acetate [PMID 26272509, 27188386]; silicon dioxide [PMID 25351596]; sodium arsenite [PMID 30528433]; testosterone [PMID 33359661]; torcetrapib [PMID 23228038]; trichostatin A [PMID 24935251].
PAPOLG is affected by urethane [PMID 28818685]; valproic acid [PMID 23179753, 24383497, 24935251, 25192806, 25979313, 26272509 and 2 more].
PAPOLG is in a complex with G3BP1.